MNXR133111: kynurenine--oxoglutarate transaminase

Reaction: asparagine + 2-oxobutanoate = alpha-aminobutyric acid + Keto-Acid
Not balanced or not checked.
Compounds:
- asparagine (MNXM1107820; chebi:22653), C4H8N2O3, charge 0, SMILES NC(=O)CC(N)C(=O)O
- 2-oxobutanoate (MNXM159; chebi:16763), C4H5O3, charge -1, SMILES CCC(=O)C(=O)[O-]
- alpha-aminobutyric acid (MNXM15850; chebi:35621), C4H9NO2, charge 0, SMILES CCC(N)C(=O)O
- Keto-Acid (MNXM162544; seedM:cpd29316)
EC numbers: 2.6.1.7 (kynurenine--oxoglutarate transaminase)

The same reaction in each source database:
- SABIO-RK 6996: 2-Oxobutyrate + Asparagine = Aminobutyrate + Ketoacid
